iEcE24377_1341: Oxidative Phosphorylation
Organism: Escherichia coli O139:H28 str. E24377A
51 reactions and 90 genes.

1. ATP synthase (four protons for one ATP) (periplasm) (ATPS4rpp), EC 3.6.3.14
   ADP [cytosol] + 4 H+ [periplasm] + Phosphate [cytosol] <-> ATP [cytosol] + H2O [cytosol] + 3 H+ [cytosol]
   Genes: ((atpF and atpE and atpB) and (atpC and atpD and atpG and atpA and atpH) and atpI) or ((atpF and atpE and atpB) and (atpC and atpD and atpG and atpA and atpH))

2. Gamma-butyrobetainyl-CoA: carnitine CoA transferase (CRNBTCT), EC 2.8.3.21
   Gamma-butyrobetainyl-CoA + L-Carnitine <-> L-Carnitinyl-CoA + Gamma-butyrobetaine  (cytosol)
   Genes: caiB

3. Carnitine-CoA racemase (CRNCAR), EC 5.1.1
   L-Carnitinyl-CoA <-> D-carnitinyl-CoA  (cytosol)
   Genes: caiD

4. Crotonobetainyl-CoA: carnitine CoA transferase (CRNCBCT), EC 2.8.3.21
   L-Carnitine + Crotonobetainyl-CoA <-> L-Carnitinyl-CoA + Crotonobetaine  (cytosol)
   Genes: caiB

5. Carnityl-CoA dehydratse (CRNCDH), EC 4.2.1.149
   L-Carnitinyl-CoA <-> Crotonobetainyl-CoA + H2O  (cytosol)
   Genes: caiD

6. Crotonobetaine-CoA Ligase (CTBTCAL2)
   ATP + CoA + Crotonobetaine -> ADP + Crotonobetainyl-CoA + Phosphate  (cytosol)
   Genes: EcE24377A_0039

7. Carnitine-CoA Ligase (CRNCAL2)
   ATP + CoA + L-Carnitine -> ADP + L-Carnitinyl-CoA + Phosphate  (cytosol)
   Genes: EcE24377A_0039

8. D-Carnitine-CoA Ligase (CRNDCAL2)
   ATP + CoA + D-Carnitine -> ADP + D-carnitinyl-CoA + Phosphate  (cytosol)
   Genes: EcE24377A_0039

9. Cytochrome oxidase bd (ubiquinol-8: 2 protons) (periplasm) (CYTBDpp)
   2 H+ [cytosol] + 0.5 O2 [cytosol] + Ubiquinol-8 [cytosol] -> H2O [cytosol] + 2 H+ [periplasm] + Ubiquinone-8 [cytosol]
   Genes: (appC and appB) or (cydA and cydB)

10. Cytochrome oxidase bo3 (ubiquinol-8: 4 protons) (periplasm) (CYTBO3_4pp)
   4 H+ [cytosol] + 0.5 O2 [cytosol] + Ubiquinol-8 [cytosol] -> H2O [cytosol] + 4 H+ [periplasm] + Ubiquinone-8 [cytosol]
   Genes: cyoD and cyoC and cyoB and cyoA

11. Glycerol-3-phosphate dehydrogenase (ubiquinone-8) (G3PD5)
   Glycerol 3-phosphate + Ubiquinone-8 -> Dihydroxyacetone phosphate + Ubiquinol-8  (cytosol)
   Genes: (glpA and glpB and glpC) or glpD

12. Formate dehydrogenase (quinone-8) (periplasm) (FDH4pp)
   Formate [periplasm] + 2 H+ [cytosol] + Ubiquinone-8 [cytosol] -> CO2 [periplasm] + H+ [periplasm] + Ubiquinol-8 [cytosol]
   Genes: (fdoI and fdoH and fdnG) or (fdnG and fdnH and fdnI)

13. Glucose dehydrogenase (ubiquinone-8 as acceptor) (periplasm) (GLCDpp)
   D-Glucose [periplasm] + H2O [periplasm] + Ubiquinone-8 [cytosol] -> D-Gluconate [periplasm] + H+ [periplasm] + Ubiquinol-8 [cytosol]
   Genes: gcd or yliI

14. D-lactate dehydrogenase (LDH_D2)
   D-Lactate + Ubiquinone-8 -> Pyruvate + Ubiquinol-8  (cytosol)
   Genes: dld

15. Pyruvate oxidase (POX)
   H2O + Pyruvate + Ubiquinone-8 -> Acetate + CO2 + Ubiquinol-8  (cytosol)
   Genes: poxB

16. Hydrogenase (ubiquinone-8: 2 protons) (periplasm) (HYD1pp)
   Hydrogen [cytosol] + 2 H+ [cytosol] + Ubiquinone-8 [cytosol] -> 2 H+ [periplasm] + Ubiquinol-8 [cytosol]
   Genes: (hyaA and hyaB and hyaC) or (hybC and hybB and hybA and hyb0) or (hycG and hycF and EcE24377A_2769 and hycD and hycC and hycB)

17. L-Lactate dehydrogenase (ubiquinone) (L_LACD2), EC 1.1.2.3
   L-Lactate + Ubiquinone-8 -> Pyruvate + Ubiquinol-8  (cytosol)
   Genes: lldD or (EcE24377A_0321 and EcE24377A_0322 and EcE24377A_0323)

18. NADH dehydrogenase (ubiquinone-8 & 3 protons) (periplasm) (NADH16pp), EC 1.6.5.3
   4 H+ [cytosol] + NADH [cytosol] + Ubiquinone-8 [cytosol] -> 3 H+ [periplasm] + NAD+ [cytosol] + Ubiquinol-8 [cytosol]
   Genes: nuoN and nuoM and nuoL and nuoK and nuoJ and nuoI and nuoH and nuoG and nuoF and nuoE and nuoC and nuoB and nuoA

19. NADH dehydrogenase (ubiquinone-8 ) (NADH5)
   H+ + NADH + Ubiquinone-8 -> NAD+ + Ubiquinol-8  (cytosol)
   Genes: ndh

20. NADPH Quinone Reductase (Ubiquinone-8) (NADPHQR2)
   H+ + NADPH + Ubiquinone-8 -> NADP+ + Ubiquinol-8  (cytosol)
   Genes: mdaB

21. NAD transhydrogenase (NADTRHD), EC 1.6.1.3, 1.6.1.2, 1.6.1.1
   NAD+ + NADPH -> NADH + NADP+  (cytosol)
   Genes: sthA or (EcE24377A_1809 and pntA)

22. Nitrate reductase (Ubiquinol-8) (periplasm) (NO3R1pp)
   2 H+ [cytosol] + Nitrate [cytosol] + Ubiquinol-8 [cytosol] -> H2O [cytosol] + 2 H+ [periplasm] + Nitrite [cytosol] + Ubiquinone-8 [cytosol]
   Genes: (narI2 and narW and narH and narG) or (narG and narH and narJ and narI1)

23. Nitrite Reductase (NADH) (NTRIR2x), EC 1.7.1.4, 1.7.1.15
   5 H+ + 3 NADH + Nitrite -> 2 H2O + 3 NAD+ + Ammonium  (cytosol)
   Genes: nirB and nirD

24. Polyphosphate kinase (PPK2)
   ATP + Diphosphate <-> ADP + Inorganic triphosphate  (cytosol)
   Genes: ppk

25. Polyphosphate kinase (PPK)
   ATP + Phosphate <-> ADP + Diphosphate  (cytosol)
   Genes: ppk

26. Quinol monooxygenase (Ubiquinol-8) (QMO2)
   2 O2 + Ubiquinol-8 -> 2 H+ + 2 Superoxide anion + Ubiquinone-8  (cytosol)
   Genes: ygiN

27. Succinate dehydrogenase (irreversible) (SUCDi)
   Ubiquinone-8 + Succinate -> Fumarate + Ubiquinol-8  (cytosol)
   Genes: sdhC and sdhD and sdhA and sdhB

28. Thioredoxin reductase (NADPH) (TRDR), EC 1.8.1.9, 1.6.4.5
   H+ + NADPH + Oxidized thioredoxin -> NADP+ + Reduced thioredoxin  (cytosol)
   Genes: (trx and trxB) or (trxB and EcE24377A_2869)

29. NAD(P) transhydrogenase (periplasm) (THD2pp), EC 1.6.1.1
   2 H+ [periplasm] + NADH [cytosol] + NADP+ [cytosol] -> 2 H+ [cytosol] + NAD+ [cytosol] + NADPH [cytosol]
   Genes: EcE24377A_1809 and pntA

30. Cytochrome oxidase bd (menaquinol-8: 2 protons) (periplasm) (CYTBD2pp)
   2 H+ [cytosol] + Menaquinol 8 [cytosol] + 0.5 O2 [cytosol] -> H2O [cytosol] + 2 H+ [periplasm] + Menaquinone 8 [cytosol]
   Genes: appC and appB

31. Glycerol-3-phosphate dehydrogenase (menaquinone-8) (G3PD6)
   Glycerol 3-phosphate + Menaquinone 8 -> Dihydroxyacetone phosphate + Menaquinol 8  (cytosol)
   Genes: glpA and glpB and glpC

32. Dimethyl sulfoxide reductase (Menaquinol 8) (DMSOR1)
   Dimethyl sulfoxide + Menaquinol 8 -> Dimethyl sulfide + H2O + Menaquinone 8  (cytosol)
   Genes: dmsA and dmsB1 and dmsC1

33. Formate Dehydrogenase (menaquinone-8) (periplasm) (FDH5pp)
   Formate [periplasm] + 2 H+ [cytosol] + Menaquinone 8 [cytosol] -> CO2 [periplasm] + H+ [periplasm] + Menaquinol 8 [cytosol]
   Genes: (fdnG and fdnH and fdnI) or (fdoI and fdoH and fdnG)

34. Nitrate reductase (Menaquinol-8) (periplasm) (NO3R2pp)
   2 H+ [cytosol] + Menaquinol 8 [cytosol] + Nitrate [cytosol] -> H2O [cytosol] + 2 H+ [periplasm] + Menaquinone 8 [cytosol] + Nitrite [cytosol]
   Genes: (narI2 and narW and narH and narG) or (narG and narH and narJ and narI1)

35. Hydrogenase (menaquinone8: 2 protons) (periplasm) (HYD2pp)
   Hydrogen [cytosol] + 2 H+ [cytosol] + Menaquinone 8 [cytosol] -> 2 H+ [periplasm] + Menaquinol 8 [cytosol]
   Genes: (hyaA and hyaB and hyaC) or (hybC and hybB and hybA and hyb0)

36. Quinol monooxygenase (menaquinol 8) (QMO3)
   Menaquinol 8 + 2 O2 -> 2 H+ + Menaquinone 8 + 2 Superoxide anion  (cytosol)
   Genes: ygiN

37. L-Lactate dehydrogenase (menaquinone) (L_LACD3), EC 1.1.2.3
   L-Lactate + Menaquinone 8 -> Menaquinol 8 + Pyruvate  (cytosol)
   Genes: lldD or (EcE24377A_0321 and EcE24377A_0322 and EcE24377A_0323)

38. Trimethylamine N-oxide reductase (menaquinol 8) (TMAOR1)
   H+ + Menaquinol 8 + Trimethylamine N-oxide -> H2O + Menaquinone 8 + Trimethylamine  (cytosol)
   Genes: dmsA and dmsB1 and dmsC1

39. NADH dehydrogenase (menaquinone-8 & 0 protons) (NADH10)
   H+ + Menaquinone 8 + NADH -> Menaquinol 8 + NAD+  (cytosol)
   Genes: ndh

40. Trimethylamine N-oxide reductase (menaquinol 8) (periplasm) (TMAOR1pp)
   H+ [periplasm] + Menaquinol 8 [cytosol] + Trimethylamine N-oxide [periplasm] -> H2O [periplasm] + Menaquinone 8 [cytosol] + Trimethylamine [periplasm]
   Genes: torC and torA

41. NADH dehydrogenase (menaquinone-8 & 3 protons) (periplasm) (NADH17pp), EC 1.6.5.3
   4 H+ [cytosol] + Menaquinone 8 [cytosol] + NADH [cytosol] -> 3 H+ [periplasm] + Menaquinol 8 [cytosol] + NAD+ [cytosol]
   Genes: nuoN and nuoM and nuoL and nuoK and nuoJ and nuoI and nuoH and nuoG and nuoF and nuoE and nuoC and nuoB and nuoA

42. Dimethyl sulfoxide reductase (Menaquinol 8) (periplasm) (DMSOR1pp)
   Dimethyl sulfoxide [periplasm] + Menaquinol 8 [cytosol] -> Dimethyl sulfide [periplasm] + H2O [periplasm] + Menaquinone 8 [cytosol]

43. NADPH Quinone Reductase (Menaquinone-8) (NADPHQR3)
   H+ + Menaquinone 8 + NADPH -> Menaquinol 8 + NADP+  (cytosol)
   Genes: mdaB

44. Dimethyl sulfoxide reductase (Demethylmenaquinol 8) (DMSOR2)
   2-Demethylmenaquinol 8 + Dimethyl sulfoxide -> 2-Demethylmenaquinone 8 + Dimethyl sulfide + H2O  (cytosol)
   Genes: dmsA and dmsB1 and dmsC1

45. Glycerol-3-phosphate dehydrogenase (demethylmenaquinone-8) (G3PD7), EC 1.1.99.5
   2-Demethylmenaquinone 8 + Glycerol 3-phosphate -> 2-Demethylmenaquinol 8 + Dihydroxyacetone phosphate  (cytosol)
   Genes: glpA and glpB and glpC

46. Trimethylamine N-oxide reductase (demethylmenaquinol 8) (TMAOR2)
   2-Demethylmenaquinol 8 + H+ + Trimethylamine N-oxide -> 2-Demethylmenaquinone 8 + H2O + Trimethylamine  (cytosol)
   Genes: dmsA and dmsB1 and dmsC1

47. Hydrogenase (Demethylmenaquinone-8: 2 protons) (periplasm) (HYD3pp), EC 1.18.99.1
   2-Demethylmenaquinone 8 [cytosol] + Hydrogen [cytosol] + 2 H+ [cytosol] -> 2-Demethylmenaquinol 8 [cytosol] + 2 H+ [periplasm]
   Genes: (hyaA and hyaB and hyaC) or (hybC and hybB and hybA and hyb0)

48. Trimethylamine N-oxide reductase (demethylmenaquinol 8) (periplasm) (TMAOR2pp)
   2-Demethylmenaquinol 8 [cytosol] + H+ [periplasm] + Trimethylamine N-oxide [periplasm] -> 2-Demethylmenaquinone 8 [cytosol] + H2O [periplasm] + Trimethylamine [periplasm]
   Genes: torC and torA

49. NADH dehydrogenase (demethylmenaquinone-8 & 3 protons) (periplasm) (NADH18pp), EC 1.6.5.3
   2-Demethylmenaquinone 8 [cytosol] + 4 H+ [cytosol] + NADH [cytosol] -> 2-Demethylmenaquinol 8 [cytosol] + 3 H+ [periplasm] + NAD+ [cytosol]
   Genes: nuoN and nuoM and nuoL and nuoK and nuoJ and nuoI and nuoH and nuoG and nuoF and nuoE and nuoC and nuoB and nuoA

50. NADH dehydrogenase (demethylmenaquinone-8 & 0 protons) (NADH9)
   2-Demethylmenaquinone 8 + H+ + NADH -> 2-Demethylmenaquinol 8 + NAD+  (cytosol)
   Genes: ndh

51. NADPH Quinone Reductase (2-Demethylmenaquinone-8) (NADPHQR4)
   2-Demethylmenaquinone 8 + H+ + NADPH -> 2-Demethylmenaquinol 8 + NADP+  (cytosol)
   Genes: mdaB

Genes: atpF, atpE, atpB, atpC, atpD, atpG, atpA, atpH, atpI, caiB, EcE24377A_0039, caiD, appC, appB, cydA, cydB, cyoD, cyoC, cyoB, cyoA, dmsA, dmsB1, dmsC1, glpA, glpB, glpC, glpD, fdoI, fdoH, fdnG, fdnH, fdnI, gcd, yliI, dld, hyaA, hyaB, hyaC, hybC, hybB, hybA, hyb0, hycG, hycF, EcE24377A_2769, hycD, hycC, hycB, lldD, EcE24377A_0321, EcE24377A_0322, EcE24377A_0323, ndh, nuoN, nuoM, nuoL, nuoK, nuoJ, nuoI, nuoH, nuoG, nuoF, nuoE, nuoC, nuoB, nuoA, mdaB, sthA, EcE24377A_1809, pntA, narI2, narW, narH, narG, narJ, narI1, nirB, nirD, ppk, poxB, ygiN, sdhC, sdhD, sdhA, sdhB, trx, trxB, EcE24377A_2869, torC, torA